1,3-dimethoxy-5-methyl-2-(3-methyl-6-(1-methylethenyl)-2-cyclohexen-1-yl)benzene
organism not stated, Comparative Toxicogenomics Database, MeSH C552735

Interactions in context:
- 1,3-dimethoxy-5-methyl-2-(3-methyl-6-(1-methylethenyl)-2-cyclohexen-1-yl)benzene binds to and results in decreased activity of GPR18 protein (PMID 29274332)
